nordihydrocapsaicin
Rattus norvegicus, Comparative Toxicogenomics Database, MeSH C517386

Interactions in context:
- nordihydrocapsaicin analog binds to and results in decreased activity of TRPV1 protein (PMID 12922928)
